Serotonin receptor 4/6/7 and NR3C signaling (part 2 of 2)
Homo sapiens pathway, WikiPathways WP734
Classified as: serotonin signaling pathway; neuron

37. MAP2K2 is required for MAPK1 (Prot Modification MAP2K2 --+> MAPK1; 12225966 (Tissue: muscle) We have recently reported that inhibition of muscle MAPKK1/2 (MEK1/2) abolishes isoproterenol-stimulated NKCC activity and ERK1/2 phosphorylation ( 31 ). 12393899 (Tissue: cortex, CellType: neural) To inhibit the ERK1/2 pathway, we applied PD98059, an inhibitor of MKK1 and MKK2 ( 30 ), which are upstream kinases that phosphorylate and activate ERK1/2.; PMID 12225966, 12393899)
38. HTR6 is linked to GNAS (Binding GNAS ---- HTR6; 9651336 Subtypes 5-HT 6 and 5-HT 7 couple to stimulation of adenylyl cyclases through G s and display high affinities for antipsychotic and antidepressant drugs.; PMID 9651336)
39. HTR7 is linked to GNAS (Binding GNAS ---- HTR7; 9651336 Subtypes 5-HT 6 and 5-HT 7 couple to stimulation of adenylyl cyclases through G s and display high affinities for antipsychotic and antidepressant drugs. 16189297 The insensitivity of the high-affinity agonist binding of the human 5-HT 7 receptor to the destabilizing effect of guanine nucleotides (Alberts et al., 2001 ; Krobert et al., 2001 ) is another indication the 5-HT 7 receptor and Ga s protein form a tight complex.; PMID 9651336, 16189297)

Gene products (19): BRAF, HTR7, SRF, ELK4, EGR1, HTR6, GNAS, ATF1, MAP2K2, MAPK3, CREB1, MAPK1, MAP2K1, RPS6KA5, NR3C1, RAP1A, MAPKAPK2, ELK1, HTR4

Small molecules: Cyclic AMP, serotonin

Diagram labels: LEGEND; Promoter Binding; Direct Regulation; Indirect Regulation; Protein Modification; Protein; Receptor; Small Molecule; Functional Protein Class
Notes on components:
- BRAF: v-raf murine sarcoma viral oncogene homolog B1
- HTR7: 5-hydroxytryptamine (serotonin) receptor 7
- ADCY: Adenylate cyclase
- SRF: serum response factor
- ELK4: ETS domain-containing protein Elk-4 (SRF accessory protein 1)
- EGR1: early growth response protein
- HTR6: 5-hydroxytryptamine (serotonin) receptor 6
- GNAS: GNAS (guanine nucleotide binding protein, alpha stimulating)
- ATF1: activating transcription factor 1
- MAP2K2: mitogen activated protein kinase kinase 2
- MAPK3: mitogen activated protein kinase 3
- CREB1: cAMP response element-binding protein 1
- MAPK1: mitogen activated protein kinase 1
- MAP2K1: mitogen activated protein kinase kinase 1
- RPS6KA5: ribosomal protein S6 kinase, polypeptide 5
- RPS6K: ribosomal protein S6 kinase
- NR3C1: nuclear receptor, subfamily 3, group C, member 1
- PKA: cAMP-dependent protein kinase, protein kinase A
- RAP1A: RAS-related protein-1a
- MAPKAPK2: MAP kinase-activated protein kinase 2
- ELK1: ELK1, member of ETS oncogene family
- HTR4: 5 hydroxytryptamine (serotonin) receptor 4
References:
- Bourdon DM et al. (2000) Identification of the adenylyl cyclase-activating 5-hydroxytryptamine receptor subtypes expressed in the rat submandibular gland. Br J Pharmacol. PMID 10781004
- Chrestensen CA et al. (2004) MAPKAP kinase 2 phosphorylates tristetraprolin on in vivo sites including Ser178, a site required for 14-3-3 binding. J Biol Chem. PMID 14688255
- Budnik LT et al. (2003) Lysophosphatidic acid signals through mitogen-activated protein kinase-extracellular signal regulated kinase in ovarian theca cells expressing the LPA1/edg2-receptor: involvement of a nonclassical pathway? Mol Endocrinol. PMID 12730329
- Andressen KW et al. (2006) Activation of adenylyl cyclase by endogenous G(s)-coupled receptors in human embryonic kidney 293 cells is attenuated by 5-HT(7) receptor expression. Mol Pharmacol. PMID 16189297
- Morrison PF et al. (1999) Quinolinic acid is extruded from the brain by a probenecid-sensitive carrier system: a quantitative analysis. J Neurochem. PMID 10217295
- Hetman M et al. (2002) ERK1/2 antagonizes glycogen synthase kinase-3beta-induced apoptosis in cortical neurons. J Biol Chem. PMID 12393899
- Heidenreich O et al. (1999) MAPKAP kinase 2 phosphorylates serum response factor in vitro and in vivo. J Biol Chem. PMID 10318869
- Syu LJ et al. (1997) Inducible expression of a mutant form of MEK1 in Swiss 3T3 cells. J Cell Biochem. PMID 9361191
- Enarsson M et al. (2002) Extracellular signal-regulated protein kinase signaling is uncoupled from initial differentiation of central nervous system stem cells to neurons. Mol Cancer Res. PMID 12496361
- Paine E et al. (2000) Arachidonic acid activates mitogen-activated protein (MAP) kinase-activated protein kinase 2 and mediates adhesion of a human breast carcinoma cell line to collagen type IV through a p38 MAP kinase-dependent pathway. J Biol Chem. PMID 10753939
- Brunet A et al. (1999) Nuclear translocation of p42/p44 mitogen-activated protein kinase is required for growth factor-induced gene expression and cell cycle entry. EMBO J. PMID 9927426
- Yung Y et al. (2001) Altered regulation of ERK1b by MEK1 and PTP-SL and modified Elk1 phosphorylation by ERK1b are caused by abrogation of the regulatory C-terminal sequence of ERKs. J Biol Chem. PMID 11463794
- Bakovic M et al. (2003) Oncogenic Ha-Ras transformation modulates the transcription of the CTP:phosphocholine cytidylyltransferase alpha gene via p42/44MAPK and transcription factor Sp3. J Biol Chem. PMID 12584202
- Sung JY et al. (2001) Basic fibroblast growth factor-induced activation of novel CREB kinase during the differentiation of immortalized hippocampal cells. J Biol Chem. PMID 11278709
- Bai XC et al. (2004) Oxidative stress inhibits osteoblastic differentiation of bone cells by ERK and NF-kappaB. Biochem Biophys Res Commun. PMID 14715266
- Mo Y et al. (2001) Crystal structure of a ternary SAP-1/SRF/c-fos SRE DNA complex. J Mol Biol. PMID 11846562
- Saji M et al. (1994) An in vitro model of thyroid neoplasia: permanently transfected FRTL-5 cells with thyroglobulin promoter-cholera toxin A1 subunit minigene. Surgery. PMID 7985086
- Janknecht R et al. (1997) Convergence of MAP kinase pathways on the ternary complex factor Sap-1a. EMBO J. PMID 9130707
- Guha M et al. (2001) Lipopolysaccharide activation of the MEK-ERK1/2 pathway in human monocytic cells mediates tissue factor and tumor necrosis factor alpha expression by inducing Elk-1 phosphorylation and Egr-1 expression. Blood. PMID 11520792
- Winzen R et al. (1999) The p38 MAP kinase pathway signals for cytokine-induced mRNA stabilization via MAP kinase-activated protein kinase 2 and an AU-rich region-targeted mechanism. EMBO J. PMID 10487749
- Russell DL et al. (2003) Egr-1 induction in rat granulosa cells by follicle-stimulating hormone and luteinizing hormone: combinatorial regulation by transcription factors cyclic adenosine 3',5'-monophosphate regulatory element binding protein, serum response factor, sp1,and early growth response factor-1. Mol Endocrinol. PMID 12554779
- Ino H et al. (2001) Cyclin-dependent kinase 4 and cyclin D1 are required for excitotoxin-induced neuronal cell death in vivo. J Neurosci. PMID 11487632
- Waas WF et al. (2002) Transient protein-protein interactions and a random-ordered kinetic mechanism for the phosphorylation of a transcription factor by extracellular-regulated protein kinase 2. J Biol Chem. PMID 11812784
- Tanimura S et al. (2002) Prolonged nuclear retention of activated extracellular signal-regulated kinase 1/2 is required for hepatocyte growth factor-induced cell motility. J Biol Chem. PMID 12032150
- Berruti G (2000) A novel rap1/B-Raf/14-3-3 theta protein complex is formed in vivo during the morphogenetic differentiation of postmeiotic male germ cells. Exp Cell Res. PMID 10854065
- Lindecke A et al. (2006) Long-term depression activates transcription of immediate early transcription factor genes: involvement of serum response factor/Elk-1. Eur J Neurosci. PMID 16903857
- Chen KD et al. (1998) Involvement of p38 mitogen-activated protein kinase signaling pathway in the rapid induction of the 78-kDa glucose-regulated protein in 9L rat brain tumor cells. J Biol Chem. PMID 9422727
- Coxon PY et al. (2003) MAPK-activated protein kinase-2 participates in p38 MAPK-dependent and ERK-dependent functions in human neutrophils. Cell Signal. PMID 14499342
- Ryder JW et al. (2000) Effect of contraction on mitogen-activated protein kinase signal transduction in skeletal muscle. Involvement Of the mitogen- and stress-activated protein kinase 1. J Biol Chem. PMID 10625698
- Tan Y et al. (1996) FGF and stress regulate CREB and ATF-1 via a pathway involving p38 MAP kinase and MAPKAP kinase-2. EMBO J. PMID 8887554
- Papin C et al. (1995) B-Raf protein isoforms interact with and phosphorylate Mek-1 on serine residues 218 and 222. Oncogene. PMID 7731720
- Yang E et al. (2003) Independent and cooperative activation of chromosomal c-fos promoter by STAT3. J Biol Chem. PMID 12600988
- Venkatasubbarao K et al. (2005) Farnesyl transferase inhibitor (R115777)-induced inhibition of STAT3(Tyr705) phosphorylation in human pancreatic cancer cell lines require extracellular signal-regulated kinases. Cancer Res. PMID 15805288
- Dillon TJ et al. (2003) Ectopic B-Raf expression enhances extracellular signal-regulated kinase (ERK) signaling in T cells and prevents antigen-presenting cell-induced anergy. J Biol Chem. PMID 12855697
- Casper-Lindley C et al. (2002) Direct biochemical evidence for type III secretion-dependent translocation of the AvrBs2 effector protein into plant cells. Proc Natl Acad Sci U S A. PMID 12060777
- Gosmanov AR et al. (2002) Duality of G protein-coupled mechanisms for beta-adrenergic activation of NKCC activity in skeletal muscle. Am J Physiol Cell Physiol. PMID 12225966
- Barry OP et al. (2001) Constitutive ERK1/2 activation in esophagogastric rib bone marrow micrometastatic cells is MEK-independent. J Biol Chem. PMID 11297525
- Ravanti L et al. (1999) Induction of collagenase-3 (MMP-13) expression in human skin fibroblasts by three-dimensional collagen is mediated by p38 mitogen-activated protein kinase. J Biol Chem. PMID 9891015
- Peters EP et al. (1991) A pyruvate-stimulated adenylate cyclase has a sequence related to the fes/fps oncogenes and to eukaryotic cyclases. Mol Microbiol. PMID 1683468
- Ahmed I et al. (2003) Transactivation of the epidermal growth factor receptor mediates parathyroid hormone and prostaglandin F2 alpha-stimulated mitogen-activated protein kinase activation in cultured transgenic murine osteoblasts. Mol Endocrinol. PMID 12738761
- Hindley A et al. (2002) Extracellular signal regulated kinase (ERK)/mitogen activated protein kinase (MAPK)-independent functions of Raf kinases. J Cell Sci. PMID 11950876
- Obara S et al. (1991) Evidence for the endogenous GTP-dependent ADP-ribosylation of the alpha-subunit of the stimulatory guanyl-nucleotide-binding protein concomitant with an increase in basal adenylyl cyclase activity in chicken spleen cell membrane. Eur J Biochem. PMID 1908778
- Pindon A et al. (2002) Differences in signal transduction of two 5-HT4 receptor splice variants: compound specificity and dual coupling with Galphas- and Galphai/o-proteins. Mol Pharmacol. PMID 11752209
- Morgan MA et al. (2001) Cell-cycle-dependent activation of mitogen-activated protein kinase kinase (MEK-1/2) in myeloid leukemia cell lines and induction of growth inhibition and apoptosis by inhibitors of RAS signaling. Blood. PMID 11238126
- Sananbenesi F et al. (2002) Phosphorylation of hippocampal Erk-1/2, Elk-1, and p90-Rsk-1 during contextual fear conditioning: interactions between Erk-1/2 and Elk-1. Mol Cell Neurosci. PMID 12498787
- Ebina T et al. (1997) Conformation-dependent activation of type II adenylyl cyclase by protein kinase C. J Cell Biochem. PMID 9057106
- Silverman E et al. (2004) Activation of p90 Rsk1 is sufficient for differentiation of PC12 cells. Mol Cell Biol. PMID 15572664
- Bading H (2000) Transcription-dependent neuronal plasticity the nuclear calcium hypothesis. Eur J Biochem. PMID 10951185
- Duan WR et al. (2002) GnRH regulates early growth response protein 1 transcription through multiple promoter elements. Mol Endocrinol. PMID 11818496
- Tokunou T et al. (2001) cAMP response element-binding protein mediates thrombin-induced proliferation of vascular smooth muscle cells. Arterioscler Thromb Vasc Biol. PMID 11701463
- Gupta P et al. (2002) ATF1 phosphorylation by the ERK MAPK pathway is required for epidermal growth factor-induced c-jun expression. J Biol Chem. PMID 12414794
- Chibalin AV et al. (1993) Phosphorylation of the Na,K-ATPase by Ca,phospholipid-dependent and cAMP-dependent protein kinases. Mapping of the region phosphorylated by Ca,phospholipid-dependent protein kinase. J Bioenerg Biomembr. PMID 8382677
- Hatakeyama M et al. (2004) Transformation potency of ErbB heterodimer signaling is determined by B-Raf kinase. Oncogene. PMID 15064721
- Banihashemi B et al. (2002) Dopamine-D2S receptor inhibition of calcium influx, adenylyl cyclase, and mitogen-activated protein kinase in pituitary cells: distinct Galpha and Gbetagamma requirements. Mol Endocrinol. PMID 12351703
- Vasilevskaya IA et al. (1999) Effects of geldanamycin on signaling through activator-protein 1 in hypoxic HT29 human colon adenocarcinoma cells. Cancer Res. PMID 10463587
- Krump E et al. (1997) Chemotactic peptide N-formyl-met-leu-phe activation of p38 mitogen-activated protein kinase (MAPK) and MAPK-activated protein kinase-2 in human neutrophils. J Biol Chem. PMID 8995385
- Li QJ et al. (2000) Novel nuclear target for thrombin: activation of the Elk1 transcription factor leads to chemokine gene expression. Blood. PMID 11090049
- Graf K et al. (1997) Mitogen-activated protein kinase activation is involved in platelet-derived growth factor-directed migration by vascular smooth muscle cells. Hypertension. PMID 9039124
- Traub O et al. (1997) PKC-epsilon is required for mechano-sensitive activation of ERK1/2 in endothelial cells. J Biol Chem. PMID 9395450
- Lum H et al. (2001) Oxidant stress and endothelial cell dysfunction. Am J Physiol Cell Physiol. PMID 11245588
- Tao J et al. (1996) Stimulation of stress-activated protein kinase and p38 HOG1 kinase in murine keratinocytes following photodynamic therapy with benzoporphyrin derivative. J Biol Chem. PMID 8900202
- Schoenbaum G et al. (1999) Neural encoding in orbitofrontal cortex and basolateral amygdala during olfactory discrimination learning. J Neurosci. PMID 10024371
- Engel K et al. (1995) Constitutive activation of mitogen-activated protein kinase-activated protein kinase 2 by mutation of phosphorylation sites and an A-helix motif. J Biol Chem. PMID 7592979
- Andrews MH et al. (2004) Developmental regulation of the 5-HT7 serotonin receptor and transcription factor NGFI-A in the fetal guinea-pig limbic system: influence of GCs. J Physiol. PMID 14724213
- Eblen ST et al. (2002) Rac-PAK signaling stimulates extracellular signal-regulated kinase (ERK) activation by regulating formation of MEK1-ERK complexes. Mol Cell Biol. PMID 12167697
- Azuma N et al. (2001) Role of p38 MAP kinase in endothelial cell alignment induced by fluid shear stress. Am J Physiol Heart Circ Physiol. PMID 11123233
- Ben-Levy R et al. (1995) Identification of novel phosphorylation sites required for activation of MAPKAP kinase-2. EMBO J. PMID 8846784
- Chung KC et al. (2001) Intracellular calcium mobilization induces immediate early gene pip92 via Src and mitogen-activated protein kinase in immortalized hippocampal cells. J Biol Chem. PMID 11053438
- Prat AG et al. (1993) Vasopressin and protein kinase A activate G protein-sensitive epithelial Na+ channels. Am J Physiol. PMID 8393279
- Mitchell J et al. (1997) Dexamethasone increases G alpha q-11 expression and hormone-stimulated phospholipase C activity in UMR-106-01 cells. Am J Physiol. PMID 9316442
- Chu CT et al. (2004) Oxidative neuronal injury. The dark side of ERK1/2. Eur J Biochem. PMID 15153095
- Baker LP et al. (1998) Stimulation of type 1 and type 8 Ca2+/calmodulin-sensitive adenylyl cyclases by the Gs-coupled 5-hydroxytryptamine subtype 5-HT7A receptor. J Biol Chem. PMID 9651336
- Chen DB et al. (1998) Prostaglandin F2alpha stimulates the Raf/MEK1/mitogen-activated protein kinase signaling cascade in bovine luteal cells. Endocrinology. PMID 9724043
- Rolli M et al. (1999) Stress-induced stimulation of early growth response gene-1 by p38/stress-activated protein kinase 2 is mediated by a cAMP-responsive promoter element in a MAPKAP kinase 2-independent manner. J Biol Chem. PMID 10391889
- Monno S et al. (2000) Insulin-like growth factor I activates c-Jun N-terminal kinase in MCF-7 breast cancer cells. Endocrinology. PMID 10650934
- Zhou B et al. (2002) The activity of the extracellular signal-regulated kinase 2 is regulated by differential phosphorylation in the activation loop. J Biol Chem. PMID 11839761
- Szyf M et al. (2005) Maternal programming of steroid receptor expression and phenotype through DNA methylation in the rat. Front Neuroendocrinol. PMID 16303171
- Bélanger LF et al. (2003) Mek2 is dispensable for mouse growth and development. Mol Cell Biol. PMID 12832465
- Hassler M et al. (2001) The B-box dominates SAP-1-SRF interactions in the structure of the ternary complex. EMBO J. PMID 11406578
- Huber-Lang MS et al. (2002) Complement-induced impairment of innate immunity during sepsis. J Immunol. PMID 12218141
- Yan Z et al. (1999) Cholera toxin induces tumor necrosis factor alpha production in human monocytes. Mol Cell Biol Res Commun. PMID 10542136
- Hannan RD et al. (1995) Regulation of rDNA transcription factors during cardiomyocyte hypertrophy induced by adrenergic agents. J Biol Chem. PMID 7713937
- Vermeulen L et al. (2003) Transcriptional activation of the NF-kappaB p65 subunit by mitogen- and stress-activated protein kinase-1 (MSK1). EMBO J. PMID 12628924
- Barberis L et al. (2000) Distinct roles of the adaptor protein Shc and focal adhesion kinase in integrin signaling to ERK. J Biol Chem. PMID 10976102
- Chen JK et al. (2001) Dmrt1 expression is regulated by follicle-stimulating hormone and phorbol esters in postnatal Sertoli cells. Endocrinology. PMID 11181532
- Sutcliffe JG (2001) Open-system approaches to gene expression in the CNS. J Neurosci. PMID 11606615
- Rossant CJ et al. (1999) Corticotropin-releasing factor type 1 and type 2alpha receptors regulate phosphorylation of calcium/cyclic adenosine 3',5'-monophosphate response element-binding protein and activation of p42/p44 mitogen-activated protein kinase. Endocrinology. PMID 10098484
- Jeon SH et al. (2007) The PKA/CREB pathway is closely involved in VEGF expression in mouse macrophages. Mol Cells. PMID 17464208
- Soroka V et al. (2002) Induction of neuronal differentiation by a peptide corresponding to the homophilic binding site of the second Ig module of the neural cell adhesion molecule. J Biol Chem. PMID 11983682
- Sanna B et al. (2005) Direct and indirect interactions between calcineurin-NFAT and MEK1-extracellular signal-regulated kinase 1/2 signaling pathways regulate cardiac gene expression and cellular growth. Mol Cell Biol. PMID 15657416
- Vossler MR et al. (1997) cAMP activates MAP kinase and Elk-1 through a B-Raf- and Rap1-dependent pathway. Cell. PMID 9094716
- Singh RP et al. (2002) Silymarin inhibits growth and causes regression of established skin tumors in SENCAR mice via modulation of mitogen-activated protein kinases and induction of apoptosis. Carcinogenesis. PMID 11895866
- Weaver IC et al. (2004) Epigenetic programming by maternal behavior. Nat Neurosci. PMID 15220929
- Suzaki Y et al. (2002) Hydrogen peroxide stimulates c-Src-mediated big mitogen-activated protein kinase 1 (BMK1) and the MEF2C signaling pathway in PC12 cells: potential role in cell survival following oxidative insults. J Biol Chem. PMID 11782488
- Lee HJ et al. (1995) Transcriptional activation of egr-1 by granulocyte-macrophage colony-stimulating factor but not interleukin 3 requires phosphorylation of cAMP response element-binding protein (CREB) on serine 133. J Biol Chem. PMID 7608156
- Kapoor GS et al. (2003) pp90RSK- and protein kinase C-dependent pathway regulates p42/44MAPK-induced LDL receptor transcription in HepG2 cells. J Lipid Res. PMID 12562867
- Shi CS et al. (1999) TNF-mediated activation of the stress-activated protein kinase pathway: TNF receptor-associated factor 2 recruits and activates germinal center kinase related. J Immunol. PMID 10477597
- Millan MJ et al. (2001) Selective blockade of neurokinin (NK)(1) receptors facilitates the activity of adrenergic pathways projecting to frontal cortex and dorsal hippocampus in rats. J Neurochem. PMID 11259513
- López Bernal A et al. (1995) Parturition: activation of stimulatory pathways or loss of uterine quiescence? Adv Exp Med Biol. PMID 8713997
- New L et al. (2003) Regulation of PRAK subcellular location by p38 MAP kinases. Mol Biol Cell. PMID 12808055
- Wall NR et al. (2001) Mitogen-activated protein kinase is required for bryostatin 1-induced differentiation of the human acute lymphoblastic leukemia cell line Reh. Cell Growth Differ. PMID 11751459
- Papin C et al. (1998) Modulation of kinase activity and oncogenic properties by alternative splicing reveals a novel regulatory mechanism for B-Raf. J Biol Chem. PMID 9733801
- Bandyopadhyay G et al. (2001) Glucose activates protein kinase C-zeta /lambda through proline-rich tyrosine kinase-2, extracellular signal-regulated kinase, and phospholipase D: a novel mechanism for activating glucose transporter translocation. J Biol Chem. PMID 11463795
- Wesselborg S et al. (1997) Activation of transcription factor NF-kappaB and p38 mitogen-activated protein kinase is mediated by distinct and separate stress effector pathways. J Biol Chem. PMID 9139689
- Gao X et al. (2005) Copper and zinc inhibit Galphas function: a nucleotide-free state of Galphas induced by Cu2+ and Zn2+. J Biol Chem. PMID 15546818
- Pomerance M et al. (2000) Thyroid-stimulating hormone and cyclic AMP activate p38 mitogen-activated protein kinase cascade. Involvement of protein kinase A, rac1, and reactive oxygen species. J Biol Chem. PMID 11006268